# Malate dehydrogenase, peroxisomal (MDH3, YDL078C, UniProt P32419)

Organism: Saccharomyces cerevisiae S288C
EC: 1.1.1.37
Location: Peroxisome
General function: Involved in oxidoreductase activity, acting on the CH-OH group of donors, NAD or NADP as acceptor
Specific function: (S)-malate + NAD(+) = oxaloacetate + NADH

## Reactions
NAD + (S)-malate(2-) <=> NADH + hydron + Oxalacetic acid

## Pathways
Pyruvate metabolism (PW002447); Citrate cycle (TCA cycle) (ec00020); Glyoxylate and dicarboxylate metabolism (ec00630); Methane metabolism (ec00680); Pyruvate metabolism (ec00620)

## Metabolites
NAD; NADH; Oxalacetic acid; (S)-Malic acid; NAD(+); hydron

## Gene Ontology
Function: binding; oxidoreductase activity; oxidoreductase activity, acting on CH-OH group of donors; oxidoreductase activity, acting on the CH-OH group of donors, NAD or NADP as acceptor; catalytic activity; L-malate dehydrogenase activity; malate dehydrogenase activity
Process: malate metabolic process; cellular metabolic process; primary metabolic process; carbohydrate metabolic process; oxidation reduction; organic acid metabolic process; oxoacid metabolic process; carboxylic acid metabolic process; cellular carbohydrate metabolic process; dicarboxylic acid metabolic process; metabolic process

## References
PMID 1447211, PMID 9169867, PMID 14562106